[alpha-D-Man-(1->3)-alpha-D-Man-(1->2)-alpha-D-Man-(1->2)-alpha-D-Man-(1->2)-alpha-D-Man-(1->3)]n-alpha-D-Man-(1->3)-alpha-D-Man-(1->3)-alpha-D-Man-(1->3)-alphaGlcNAc-PP-Und (cpd47241) in ModelSEED biochemistry

formula C141H232NO77P2R, charge -2; SMILES *O[C@@H]1[C@H](O)[C@@H](O[C@@H]2[C@H](O)[C@@H](O[C@@H]3[C@@H](O[C@@H]4[C@@H](O[C@@H]5[C@@H](O[C@@H]6[C@H](O)[C@@H](O[C@@H]7[C@H](O)[C@@H](O[C@@H]8[C@@H](O[C@@H]9[C@@H](O[C@@H]%10[C@@H](O[C@@H]%11[C@H](O)[C@@H](O[C@@H]%12[C@H](O)[C@@H](O[C@@H]%13[C@H](O)[C@@H](O[C@H]%14[C@H](O)[C@@H](CO)O[C@H](OP(=O)([O-])OP(=O)([O-])OC/C=C(/C)CC/C=C(/C)CC/C=C(/C)CC/C=C(/C)CC/C=C(/C)CC/C=C(/C)CC/C=C(/C)CC/C=C(/C)CC/C=C(\C)CC/C=C(\C)CCC=C(C)C)[C@@H]%14NC(C)=O)O[C@H](CO)[C@H]%13O)O[C@H](CO)[C@H]%12O)O[C@H](CO)[C@H]%11O)O[C@H](CO)[C@@H](O)[C@@H]%10O)O[C@H](CO)[C@@H](O)[C@@H]9O)O[C@H](CO)[C@@H](O)[C@@H]8O)O[C@H](CO)[C@H]7O)O[C@H](CO)[C@H]6O)O[C@H](CO)[C@@H](O)[C@@H]5O)O[C@H](CO)[C@@H](O)[C@@H]4O)O[C@H](CO)[C@@H](O)[C@@H]3O)O[C@H](CO)[C@H]2O)O[C@H](CO)[C@H]1O

Synonyms: [alpha-D-mannosyl-(1->3)-alpha-D-mannosyl-(1->2)-alpha-D-mannosyl-(1->2)-alpha-D-mannosyl-(1->2)-alpha-D-mannosyl-(1->3)]n-alpha-D-mannosyl-(1->3)-alpha-D-mannosyl-(1->3)-alpha-D-mannosyl-(1->3)-N-acetyl-alpha-D-glucosaminyl-diphospho-ditrans,octacis-undecaprenol

MetaCyc CPD-24280

Formed in:
- 5 GDP-mannose +  <=> 5 GDP + 5 H+ + [alpha-D-Man-(1->3)-alpha-D-Man-(1->2)-alpha-D-Man-(1->2)-alpha-D-Man-(1->2)-alpha-D-Man-(1->3)]n-alpha-D-Man-(1->3)-alpha-D-Man-(1->3)-alpha-D-Man-(1->3)-alphaGlcNAc-PP-Und (rxn57318)
Consumed in:
- GDP-mannose + [alpha-D-Man-(1->3)-alpha-D-Man-(1->2)-alpha-D-Man-(1->2)-alpha-D-Man-(1->2)-alpha-D-Man-(1->3)]n-alpha-D-Man-(1->3)-alpha-D-Man-(1->3)-alpha-D-Man-(1->3)-alphaGlcNAc-PP-Und <=> GDP + H+ + alpha-D-Man-(1->2)-[alpha-D-Man-(1->3)-alpha-D-Man-(1->2)-alpha-D-Man-(1->2)-alpha-D-Man-(1->2)-alpha-D-Man-(1->3)]n-alpha-D-Man-(1->3)-alpha-D-Man-(1->3)-alpha-D-Man-(1->3)-alphaGlcNAc-PP-Und (rxn59073)